Hrh2 (MGI:MGI:108482)
Organism: Mus musculus
Type: Gene Ontology causal activity model

Annotated activities:
- Hrh2 acts causally upstream of or within memory [mutant phenotype: PMID 17145090]
- Hrh2 acts causally upstream of or within digestive tract development (results in development of stomach mucosa) [mutant phenotype: PMID 10862789, PMID 15476751]
- Hrh2 acts causally upstream of or within epithelial cell morphogenesis (results in morphogenesis of parietal cell) [mutant phenotype: PMID 10862789]
- Hrh2 acts causally upstream of or within regulation of synaptic plasticity [mutant phenotype: PMID 17145090]
- Hrh2 acts causally upstream of or within visual learning [mutant phenotype: PMID 17145090]
- Hrh2 acts causally upstream of or within gastrin-induced gastric acid secretion [mutant phenotype: PMID 10862789]
- Hrh2 acts causally upstream of or within histamine-induced gastric acid secretion [mutant phenotype: PMID 15476751]
- Hrh2 acts causally upstream of or within gastric acid secretion [genetic interaction: PMID 15476751]
- Hrh2 acts causally upstream of or within gland development [mutant phenotype: PMID 15476751]